SLC66A1
Organism: Homo sapiens
Identifier: Q6ZP29
Protein name: Lysosomal amino acid transporter 1 homolog

Regulation collected from pathway and interaction resources:
- ESR2 (Estrogen receptor beta) regulates transcription of SLC66A1 [PAZAR; PMID 21235772]

Intercellular roles and location: cell surface, intracellular, receptor, transmembrane